superpathway of scopolin and esculin biosynthesis (MetaCyc pathway; reactions matched in BKMS-react)

1. S-adenosyl-L-methionine + 3,4-dihydroxy-trans-cinnamate = S-adenosyl-L-homocysteine + 3-methoxy-4-hydroxy-trans-cinnamate
   enzyme: caffeate O-methyltransferase (EC 2.1.1.68) [Arabidopsis thaliana OMT1]; caffeoyl-CoA O-methyltransferase (EC 2.1.1.104) [Arabidopsis thaliana At1g67980, At4g26220, CCOAOMT1]
   note: natural substrates
   ids: KEGG R03366; MetaCyc RXN-1104; SABIO-RK 14976; BRENDA BR43911
2. aesculetin + S-adenosyl-L-methionine = scopoletin + S-adenosyl-L-homocysteine
   enzyme:  (EC 2.1.1); caffeoyl-CoA O-methyltransferase (EC 2.1.1.104) [Arabidopsis thaliana At1g67980, At4g26220, CCOAOMT1]; catechol O-methyltransferase (EC 2.1.1.6) [Homo sapiens COMT, TOMT; Mus musculus Comt, Tomt]
   note:          d; natural substrates
   ids: MetaCyc RXN-13473; BRENDA BS420244
3. UDP-glucose + scopoletin = UDP + scopolin
   enzyme: coniferyl-alcohol glucosyltransferase (EC 2.4.1.111) [Arabidopsis thaliana UGT72E2, UGT72E3]; hydroxycinnamate 4-beta-glucosyltransferase (EC 2.4.1.126) [Arabidopsis thaliana UGT72E2, UGT72E3]; scopoletin glucosyltransferase (EC 2.4.1.128); isoflavone 7-O-glucosyltransferase (EC 2.4.1.170) [Homo sapiens UGT3A1, UGT3A2; Mus musculus Ugt3a1, Ugt3a2]; hydroquinone glucosyltransferase (EC 2.4.1.218) [Arabidopsis thaliana UGT72B1]; flavonol 7-O-beta-glucosyltransferase (EC 2.4.1.237) [Arabidopsis thaliana UGT71C1, UGT71C4, UGT73B2, UGT74F1, UGT76E12, UGT89B1]; phenol beta-glucosyltransferase (EC 2.4.1.35); acylphloroglucinol glucosyltransferase (EC 2.4.1.358)
   note: natural substrates
   ids: KEGG R03594; MetaCyc SCOPOLETIN-GLUCOSYLTRANSFERASE-RXN; BRENDA BR44152
4. esculin + H2O = beta-D-glucose + 6,7-dihydroxycoumarin
   enzyme: mannan endo-1,4-beta-mannosidase (EC 3.2.1.78) [Arabidopsis thaliana MAN1, MAN2, MAN3, MAN4, MAN5, MAN6, MAN7, MANP; Bacillus subtilis subsp. subtilis str. 168 gmuG]; 4-hydroxy-7-methoxy-3-oxo-3,4-dihydro-2H-1,4-benzoxazin-2-yl glucoside beta-D-glucosidase (EC 3.2.1.182); beta-glucosidase (EC 3.2.1.21) [Homo sapiens GBA3; Escherichia coli K-12 bglX; Arabidopsis thaliana BGLU1, BGLU2, BGLU3, BGLU4, BGLU5, BGLU6, BGLU7, BGLU8, BGLU9, BGLU10, BGLU11, BGLU12];  (EC 2.4.1)
   note: natural substrates
   ids: MetaCyc RXN-13470; SABIO-RK 14395; BRENDA BS214486,BS446940
5. 4-coumarate + reduced [NADPH-hemoprotein reductase] + dioxygen = trans-caffeate + H2O + oxidized [NADPH-hemoprotein reductase]
   enzyme: 5-O-(4-coumaroyl)-D-quinate 3'-monooxygenase (EC 1.14.14.96)
   note: natural substrates, generic, protein
   ids: MetaCyc RXN-1103
6. 4-coumarate = 2,4-dihydroxycinnamate
   enzyme:  (EC 1)
   note: natural substrates
   ids: MetaCyc RXN-14167
7. ferulate + 2-oxoglutarate + dioxygen = (E)-6'-hydroxyferulate + succinate + CO2
   enzyme: no enzyme assigned
   note: If this reaction is carried out by an enzyme similar to the Arabidopsis |FRAME: AT3G13610-MONOMER feruloyl-CoA 6'-hydroxylase|, then it likely uses O2 and 2-oxoglutarate and produces succinate and CO2.; natural substrates
   ids: MetaCyc RXN-14071
8. 2,4-dihydroxycinnamate = (Z)-3-(2,4-dihydroxyphenyl)-prop-2-enoate
   enzyme:  (EC 5.2.1)
   note: natural substrates
   ids: MetaCyc RXN-14166
9. (E)-6'-hydroxyferulate = (Z)-6'-hydroxyferulate
   enzyme:  (EC 5.2.1)
   note: natural substrates
   ids: MetaCyc RXN-14070
10. (Z)-3-(2,4-dihydroxyphenyl)-prop-2-enoate = umbelliferone
   enzyme: no enzyme assigned
   note: natural substrates
   ids: MetaCyc RXN-14168
11. (Z)-6'-hydroxyferulate = scopoletin
   enzyme: no enzyme assigned
   note: natural substrates
   ids: MetaCyc RXN-14072
12. Umbelliferone <=> Esculetin
   enzyme: no enzyme assigned
   note: natural substrates
   ids: MetaCyc RXN-14165
Gene names in square brackets are Swiss-Prot proteins with that EC number.